The Clostridium difficile TcdE Holin (TcdE Holin) Family (TC 1.E.19)

Transporter Classification Database family. Class 1: Channels/Pores; subclass 1.E: Holins. Superfamily: Holin Holin IV Superfamily.

Toxigenic strains of C. difficile produce two large toxins (TcdA and TcdB) encoded within a pathogenicity locus. tcdE, encoded between tcdA and tcdB, encodes a 166 aa protein which causes death to E. coli when expressed, and the structure of TcdE resembles holins. TcdE acts on the bacterial membrane. Since TcdA and TcdB lack signal peptides, they may be released via TcdE either prior to or subsequent to cell lysis. Other Clostridial species bear homologues of TcdE. This family belongs to the Phage holin 4 superfamily.

The transport reaction believed to be catalyzed by TcdE is:

Toxin (in) Toxin (out)